Pathway figure: Comprehensive Comparison of Different Selenium Supplements: Mitigation of Heat Stress and Exercise Fatigue-Induced Liver Injury
Paper: A Comprehensive Comparison of Different Selenium Supplements: Mitigation of Heat Stress and Exercise Fatigue-Induced Liver Injury. Xinwei Chen, et al. Front Nutr. 2022;9:917349. PMC9133842, F7
Candidate Homo sapiens genes, from OCR of the figure and alias matching: CD40, ARHGEF7, ASCC1, H3P40, RELA, SYT1, GORASP1, WNK1, TNF, IL6, IL1B

Caption: Different selenium supplements inhibits inflammatory response by affecting NF-κB/IκB signaling pathway.
